Text mining of the figure suggests these Homo sapiens genes: TNF, HES1, HEY1

Caption: EGCG-Mediated Pathways Targeting Oxidative Stress. Showing the diverse molecular pathways through which EGCG mitigates oxidative stress. EGCG inhibits the phosphorylation of STAT3, thereby disrupting the JAK/STAT signaling pathway, which is crucial for cell proliferation and survival. Additionally, EGCG targets key proteins in the Delta-Notch pathway, including Notch, HEY, and HES1, further influencing cellular differentiation and survival mechanisms
Paper: Epigallocatechin-3-gallate therapeutic potential in human diseases: molecular mechanisms and clinical studies. Manzar Alam, et al. Mol Biomed. 2024 Dec;5(NA). PMC11671467, F3
Pathway figure: EGCG-Mediated Pathways Targeting Oxidative Stress
